Pathway figure: p53/p21/pRb/E2F and p16/pRb/E2F signaling pathway
Paper: The Yin-Yang of DNA Damage Response: Roles in Tumorigenesis and Cellular Senescence. Xiaoman Li, et al. Int J Mol Sci. 2013 Feb;14(2):2431-2448. PMC3587995, F2
Candidate Homo sapiens genes, from OCR of the figure and alias matching: MDM2, BMI1, CDK4

Caption: p53/p21/pRb/E2F and p16/pRb/E2F signaling pathway. The INK4a/ARF locus encodes both ARF (alternate reading frame) and p16 protein. ARF could stimulate p53 through inhibition and degradation of MDM2 (mouse double minute 2 homolog). Activated p53 transactivates p21, which, in turn, inhibits CDK2/cyclin E with the consequent inhibition of CDK2-dependent phosphorylation of Rb. Unphosphorylated Rb suppresses the function of the G1/S phase-promoting factor, E2F, and as a result, cells are subjected to proliferation arrest and DNA damage repair. Similarly, p16 can inhibit the CDK4-6/cyclin D complex thereby reducing Rb phosphorylation and subsequent downstream signal transduction pathways. Thus, cells will arrest in G1 phase and fail to complete the cell cycle. Bmi1, a polycomb group protein, is a transcriptional repressor of p16. Bim1 also has a potential inhibitory role on reactive oxygen species (ROS) production [].
